Plata2010_P_falciparum_iTH366 (BioModels MODEL1007060000): Nucleotides PurineMetabolism
Organism: Plasmodium falciparum
77 reactions and 29 genes.

1. adenylosuccinate_lyase (ADSL2r), EC 4.3.2.2
   S 2 5 Amino 1 5 phospho D ribosyl imidazole 4 carboxamidosuccinate ⇌ 5 Amino 1 5 Phospho D ribosyl imidazole 4 carboxamide + Fumarate_C4H2O4  (cytosol)
   Genes: PFB0295w

2. adenylosuccinate_lyase (ADSL1r), EC 4.3.2.2
   N6 1 2 Dicarboxyethyl AMP ⇌ AMP_C10H12N5O7P + Fumarate_C4H2O4  (cytosol)
   Genes: PFB0295w

3. adenylate_kinase (ADK1), EC 2.7.4.3
   AMP_C10H12N5O7P + ATP_C10H12N5O13P3 ⇌ 2 ADP_C10H12N5O10P2  (cytosol)
   Genes: (PF10_0086) or (PFD0755c)

4. guanylate_kinase (DGK1), EC 2.7.4.8
   ATP_C10H12N5O13P3 + dGMP_C10H12N5O7P ⇌ ADP_C10H12N5O10P2 + dGDP_C10H12N5O10P2  (cytosol)
   Genes: PFI1420w

5. guanylate_kinase (GK1), EC 2.7.4.8
   ATP_C10H12N5O13P3 + GMP_C10H12N5O8P ⇌ ADP_C10H12N5O10P2 + GDP_C10H12N5O11P2  (cytosol)
   Genes: PFI1420w

6. nucleoside-diphosphate_kinase (NDPK2), EC 2.7.4.6
   ATP_C10H12N5O13P3 + UDP_C9H11N2O12P2 ⇌ ADP_C10H12N5O10P2 + UTP_C9H11N2O15P3  (cytosol)
   Genes: (PF13_0349) or (PFF0275c)

7. nucleoside-diphosphate_kinase (NDPK3), EC 2.7.4.6
   ATP_C10H12N5O13P3 + CDP_C9H12N3O11P2 ⇌ ADP_C10H12N5O10P2 + CTP_C9H12N3O14P3  (cytosol)
   Genes: (PF13_0349) or (PFF0275c)

8. nucleoside-diphosphate_kinase (NDPK4), EC 2.7.4.6
   ATP_C10H12N5O13P3 + dTDP_C10H13N2O11P2 ⇌ ADP_C10H12N5O10P2 + dTTP_C10H13N2O14P3  (cytosol)
   Genes: (PF13_0349) or (PFF0275c)

9. nucleoside-diphosphate_kinase (NDPK5), EC 2.7.4.6
   ATP_C10H12N5O13P3 + dGDP_C10H12N5O10P2 ⇌ ADP_C10H12N5O10P2 + dGTP_C10H12N5O13P3  (cytosol)
   Genes: (PF13_0349) or (PFF0275c)

10. nucleoside-diphosphate_kinase (NDPK6), EC 2.7.4.6
   ATP_C10H12N5O13P3 + dUDP_C9H11N2O11P2 ⇌ ADP_C10H12N5O10P2 + dUTP_C9H11N2O14P3  (cytosol)
   Genes: (PF13_0349) or (PFF0275c)

11. nucleoside-diphosphate_kinase (NDPK7), EC 2.7.4.6
   ATP_C10H12N5O13P3 + dCDP_C9H12N3O10P2 ⇌ ADP_C10H12N5O10P2 + dCTP_C9H12N3O13P3  (cytosol)
   Genes: (PF13_0349) or (PFF0275c)

12. nucleoside-diphosphate_kinase (NDPK8), EC 2.7.4.6
   ATP_C10H12N5O13P3 + dADP_C10H12N5O9P2 ⇌ ADP_C10H12N5O10P2 + dATP_C10H12N5O12P3  (cytosol)
   Genes: (PF13_0349) or (PFF0275c)

13. ribonucleoside-diphosphate_reductase (RNDR1), EC 1.17.4.1
   ADP_C10H12N5O10P2 + Reduced thioredoxin → dADP_C10H12N5O9P2 + H2O_H2O + Oxidized thioredoxin  (cytosol)
   Genes: (PF10_0154) or (PF14_0053) or (PF14_0352)

14. adenosine_deaminase (ADA), EC 3.5.4.4
   Adenosine_C10H13N5O4 + H_H + H2O_H2O → Inosine_C10H12N4O5 + Ammonium_H4N  (cytosol)
   Genes: PF10_0289

15. purine-nucleoside_phosphorylase (PUNP5), EC 2.4.2.1
   Inosine_C10H12N4O5 + Phosphate_HO4P ⇌ Hypoxanthine_C5H4N4O + alpha D Ribose 1 phosphate  (cytosol)
   Genes: PFE0660c

16. hypoxanthine_phosphoribosyltransferase (HXPRT), EC 2.4.2.8
   Hypoxanthine_C5H4N4O + 5 Phospho alpha D ribose 1 diphosphate → IMP_C10H11N4O8P + Diphosphate_HO7P2  (cytosol)
   Genes: PF10_0121

17. IMP_dehydrogenase (IMPD), EC 1.1.1.205
   H2O_H2O + IMP_C10H11N4O8P + NAD+ → H_H + Nicotinamide adenine dinucleotide reduced + Xanthosine 5 phosphate  (cytosol)
   Genes: PFI1020c

18. AMP_deaminase (AMPDA), EC 3.5.4.6
   AMP_C10H12N5O7P + H_H + H2O_H2O → IMP_C10H11N4O8P + Ammonium_H4N  (cytosol)
   Genes: MAL13P1_146

19. 5'-nucleotidase (NTD11), EC 3.1.3.5
   H2O_H2O + IMP_C10H11N4O8P → Inosine_C10H12N4O5 + Phosphate_HO4P  (cytosol)
   Genes: PFL0305c

20. purine-nucleoside_phosphorylase (PUNP1), EC 2.4.2.1
   Adenosine_C10H13N5O4 + Phosphate_HO4P ⇌ Adenine_C5H5N5 + alpha D Ribose 1 phosphate  (cytosol)
   Genes: PFE0660c

21. purine-nucleoside_phosphorylase (PUNP2), EC 2.4.2.1
   Deoxyadenosine_C10H13N5O3 + Phosphate_HO4P ⇌ 2 Deoxy D ribose 1 phosphate + Adenine_C5H5N5  (cytosol)
   Genes: PFE0660c

22. purine-nucleoside_phosphorylase (PUNP4), EC 2.4.2.1
   Deoxyguanosine_C10H13N5O4 + Phosphate_HO4P ⇌ 2 Deoxy D ribose 1 phosphate + Guanine_C5H5N5O  (cytosol)
   Genes: PFE0660c

23. purine-nucleoside_phosphorylase (PUNP6), EC 2.4.2.1
   Deoxyinosine_C10H12N4O4 + Phosphate_HO4P ⇌ 2 Deoxy D ribose 1 phosphate + Hypoxanthine_C5H4N4O  (cytosol)
   Genes: PFE0660c

24. hypoxanthine_phosphoribosyltransferase (GUAPRT), EC 2.4.2.8
   Guanine_C5H5N5O + 5 Phospho alpha D ribose 1 diphosphate → GMP_C10H12N5O8P + Diphosphate_HO7P2  (cytosol)
   Genes: PF10_0121

25. 5'-nucleotidase (NTD9), EC 3.1.3.5
   GMP_C10H12N5O8P + H2O_H2O → Guanosine_C10H13N5O5 + Phosphate_HO4P  (cytosol)
   Genes: PFL0305c

26. purine-nucleoside_phosphorylase (PUNP3), EC 2.4.2.1
   Guanosine_C10H13N5O5 + Phosphate_HO4P ⇌ Guanine_C5H5N5O + alpha D Ribose 1 phosphate  (cytosol)
   Genes: PFE0660c

27. purine-nucleoside_phosphorylase (PUNP7), EC 2.4.2.1
   Phosphate_HO4P + Xanthosine_C10H12N4O6 ⇌ alpha D Ribose 1 phosphate + Xanthine_C5H4N4O2  (cytosol)
   Genes: PFE0660c

28. hypoxanthine_phosphoribosyltransferase (XPRT), EC 2.4.2.8
   Xanthine_C5H4N4O2 + 5 Phospho alpha D ribose 1 diphosphate → Xanthosine 5 phosphate + Diphosphate_HO7P2  (cytosol)
   Genes: PF10_0121

29. inorganic_diphosphatase (PPA), EC 3.6.1.1
   H2O_H2O + Diphosphate_HO7P2 → H_H + 2 Phosphate_HO4P  (cytosol)
   Genes: (PF14_0541) or (PFC0710w)

30. adenosine_deaminase (DADA), EC 3.5.4.4
   Deoxyadenosine_C10H13N5O3 + H_H + H2O_H2O → Deoxyinosine_C10H12N4O4 + Ammonium_H4N  (cytosol)
   Genes: PF10_0289

31. GTP amine hydrolysis (spontaneous) (GTPHs)
   GTP_C10H12N5O14P3 + H_H + H2O_H2O → Ammonium_H4N + XTP_C10H11N4O15P3  (cytosol)

32. ATP amine hydrolysis (spontaneous) (ATPHs), EC 3.5.4.17, 3.5.4.18
   ATP_C10H12N5O13P3 + H_H + H2O_H2O → ITP_C10H11N4O14P3 + Ammonium_H4N  (cytosol)

33. DATP amine hydrolysis (spontaneous) (DATPHs)
   dATP_C10H12N5O12P3 + H_H + H2O_H2O → dITP_C10H11N4O13P3 + Ammonium_H4N  (cytosol)

34. thioredoxin-disulfide_reductase (TRDR), EC 1.8.1.9
   H_H + Nicotinamide adenine dinucleotide phosphate reduced + Oxidized thioredoxin → NADP+ + Reduced thioredoxin  (cytosol)
   Genes: PFI1170c

35. ribonucleoside-diphosphate_reductase (RNDR2), EC 1.17.4.1
   GDP_C10H12N5O11P2 + Reduced thioredoxin → dGDP_C10H12N5O10P2 + H2O_H2O + Oxidized thioredoxin  (cytosol)
   Genes: (PF10_0154) or (PF14_0053) or (PF14_0352)

36. nucleoside-diphosphatase (NDP4), EC 3.6.1.6
   dGDP_C10H12N5O10P2 + H2O_H2O → dGMP_C10H12N5O7P + H_H + Phosphate_HO4P  (cytosol)
   Genes: (MAL13P1_248) or (PF14_0297)

37. 5'-nucleotidase (NTD8), EC 3.1.3.5
   dGMP_C10H12N5O7P + H2O_H2O → Deoxyguanosine_C10H13N5O4 + Phosphate_HO4P  (cytosol)
   Genes: PFL0305c

38. 5'-nucleotidase (NTD8pp), EC 3.1.3.5
   dGMP_C10H12N5O7P + H2O_H2O → Deoxyguanosine_C10H13N5O4 + Phosphate_HO4P  (cytosol)
   Genes: PFL0305c

39. bis(5'-nucleosyl)-tetraphosphatase_(asymmetrical) (AP4AH1), EC 3.6.1.17
   P1 P4 Bis 5 adenosyl tetraphosphate + H2O_H2O → AMP_C10H12N5O7P + ATP_C10H12N5O13P3 + 2 H_H  (cytosol)
   Genes: PFE1035c

40. 5'-nucleotidase (NTD7), EC 3.1.3.5
   AMP_C10H12N5O7P + H2O_H2O → Adenosine_C10H13N5O4 + Phosphate_HO4P  (cytosol)
   Genes: PFL0305c

41. 5'-nucleotidase (NTD7pp), EC 3.1.3.5
   AMP_C10H12N5O7P + H2O_H2O → Adenosine_C10H13N5O4 + Phosphate_HO4P  (cytosol)
   Genes: PFL0305c

42. adenylate_cyclase (ADNCYC), EC 4.6.1.1
   ATP_C10H12N5O13P3 → cAMP_C10H11N5O6P + Diphosphate_HO7P2  (cytosol)
   Genes: PF14_0788

43. 3',5'-cyclic-nucleotide_phosphodiesterase (PDE1), EC 3.1.4.17
   cAMP_C10H11N5O6P + H2O_H2O → AMP_C10H12N5O7P + H_H  (cytosol)
   Genes: (MAL13P1_118) or (MAL13P1_119) or (PF14_0672) or (PFL0475w)

44. nucleoside-diphosphate_kinase (NDPK1), EC 2.7.4.6
   ATP_C10H12N5O13P3 + GDP_C10H12N5O11P2 ⇌ ADP_C10H12N5O10P2 + GTP_C10H12N5O14P3  (cytosol)
   Genes: (PF13_0349) or (PFF0275c)

45. apyrase (ATPH2e), EC 3.6.1.5
   ADP_C10H12N5O10P2 + H2O_H2O → AMP_C10H12N5O7P + H_H + Phosphate_HO4P  (cytosol)
   Genes: PF14_0297

46. guanylate_cyclase (GUACYC), EC 4.6.1.2
   GTP_C10H12N5O14P3 → 3 5 Cyclic GMP + Diphosphate_HO7P2  (cytosol)
   Genes: (MAL13P1_301) or (PF11_0395)

47. 3',5'-cyclic-nucleotide_phosphodiesterase (PDE4), EC 3.1.4.17
   3 5 Cyclic GMP + H2O_H2O → GMP_C10H12N5O8P + H_H  (cytosol)
   Genes: (MAL13P1_118) or (MAL13P1_119) or (PF14_0672) or (PFL0475w)

48. 5'-nucleotidase (NTD9pp), EC 3.1.3.5
   GMP_C10H12N5O8P + H2O_H2O → Guanosine_C10H13N5O5 + Phosphate_HO4P  (cytosol)
   Genes: PFL0305c

49. Adenylosuccinate_synthase (ADSS), EC 6.3.4.4
   L Aspartate + GTP_C10H12N5O14P3 + IMP_C10H11N4O8P → N6 1 2 Dicarboxyethyl AMP + GDP_C10H12N5O11P2 + 2 H_H + Phosphate_HO4P  (cytosol)
   Genes: PF13_0287

50. nucleoside-diphosphatase (NDP3), EC 3.6.1.6
   GDP_C10H12N5O11P2 + H2O_H2O → GMP_C10H12N5O8P + H_H + Phosphate_HO4P  (cytosol)
   Genes: (MAL13P1_248) or (PF14_0297)

51. apyrase (ATPH1e), EC 3.6.1.5
   ATP_C10H12N5O13P3 + 2 H2O_H2O → AMP_C10H12N5O7P + 2 H_H + 2 Phosphate_HO4P  (cytosol)
   Genes: PF14_0297

52. ATP maintenance requirement (ATPM), EC 3.6.1.15, 3.6.1.3, 3.6.1.5
   ATP_C10H12N5O13P3 + H2O_H2O → ADP_C10H12N5O10P2 + H_H + Phosphate_HO4P  (cytosol)

53. 5'-nucleotidase (NTD1), EC 3.1.3.5
   dUMP_C9H11N2O8P + H2O_H2O → Deoxyuridine_C9H12N2O5 + Phosphate_HO4P  (cytosol)
   Genes: PFL0305c

54. 5'-nucleotidase (NTD10), EC 3.1.3.5
   H2O_H2O + Xanthosine 5 phosphate → Phosphate_HO4P + Xanthosine_C10H12N4O6  (cytosol)
   Genes: PFL0305c

55. 5'-nucleotidase (NTD10pp), EC 3.1.3.5
   H2O_H2O + Xanthosine 5 phosphate → Phosphate_HO4P + Xanthosine_C10H12N4O6  (cytosol)
   Genes: PFL0305c

56. 5'-nucleotidase (NTD11pp), EC 3.1.3.5
   H2O_H2O + IMP_C10H11N4O8P → Inosine_C10H12N4O5 + Phosphate_HO4P  (cytosol)
   Genes: PFL0305c

57. 5'-nucleotidase (NTD12), EC 3.1.3.5
   dIMP_C10H11N4O7P + H2O_H2O → Deoxyinosine_C10H12N4O4 + Phosphate_HO4P  (cytosol)
   Genes: PFL0305c

58. 5'-nucleotidase (NTD12pp), EC 3.1.3.5
   dIMP_C10H11N4O7P + H2O_H2O → Deoxyinosine_C10H12N4O4 + Phosphate_HO4P  (cytosol)
   Genes: PFL0305c

59. 5'-nucleotidase (NTD1pp), EC 3.1.3.5
   dUMP_C9H11N2O8P + H2O_H2O → Deoxyuridine_C9H12N2O5 + Phosphate_HO4P  (cytosol)
   Genes: PFL0305c

60. 5'-nucleotidase (NTD2), EC 3.1.3.5
   H2O_H2O + UMP_C9H11N2O9P → Phosphate_HO4P + Uridine_C9H12N2O6  (cytosol)
   Genes: PFL0305c

61. 5'-nucleotidase (NTD2pp), EC 3.1.3.5
   H2O_H2O + UMP_C9H11N2O9P → Phosphate_HO4P + Uridine_C9H12N2O6  (cytosol)
   Genes: PFL0305c

62. 5'-nucleotidase (NTD3), EC 3.1.3.5
   dCMP_C9H12N3O7P + H2O_H2O → Deoxycytidine_C9H13N3O4 + Phosphate_HO4P  (cytosol)
   Genes: PFL0305c

63. 5'-nucleotidase (NTD3pp), EC 3.1.3.5
   dCMP_C9H12N3O7P + H2O_H2O → Deoxycytidine_C9H13N3O4 + Phosphate_HO4P  (cytosol)
   Genes: PFL0305c

64. 5'-nucleotidase (NTD4), EC 3.1.3.5
   CMP_C9H12N3O8P + H2O_H2O → Cytidine_C9H13N3O5 + Phosphate_HO4P  (cytosol)
   Genes: PFL0305c

65. 5'-nucleotidase (NTD4pp), EC 3.1.3.5
   CMP_C9H12N3O8P + H2O_H2O → Cytidine_C9H13N3O5 + Phosphate_HO4P  (cytosol)
   Genes: PFL0305c

66. 5'-nucleotidase (NTD5), EC 3.1.3.5
   dTMP_C10H13N2O8P + H2O_H2O → Phosphate_HO4P + Thymidine_C10H14N2O5  (cytosol)
   Genes: PFL0305c

67. 5'-nucleotidase (NTD5pp), EC 3.1.3.5
   dTMP_C10H13N2O8P + H2O_H2O → Phosphate_HO4P + Thymidine_C10H14N2O5  (cytosol)
   Genes: PFL0305c

68. 5'-nucleotidase (NTD6), EC 3.1.3.5
   dAMP_C10H12N5O6P + H2O_H2O → Deoxyadenosine_C10H13N5O3 + Phosphate_HO4P  (cytosol)
   Genes: PFL0305c

69. 5'-nucleotidase (NTD6pp), EC 3.1.3.5
   dAMP_C10H12N5O6P + H2O_H2O → Deoxyadenosine_C10H13N5O3 + Phosphate_HO4P  (cytosol)
   Genes: PFL0305c

70. 3',5'-cyclic-nucleotide_phosphodiesterase (PDE2), EC 3.1.4.17
   3 5 Cyclic dAMP + H2O_H2O → dAMP_C10H12N5O6P + H_H  (cytosol)
   Genes: (MAL13P1_118) or (MAL13P1_119) or (PF14_0672) or (PFL0475w)

71. 3',5'-cyclic-nucleotide_phosphodiesterase (PDE3), EC 3.1.4.17
   3 5 Cyclic IMP + H2O_H2O → H_H + IMP_C10H11N4O8P  (cytosol)
   Genes: (MAL13P1_118) or (MAL13P1_119) or (PF14_0672) or (PFL0475w)

72. 3',5'-cyclic-nucleotide_phosphodiesterase (PDE5), EC 3.1.4.17
   3 5 Cyclic CMP + H2O_H2O → CMP_C9H12N3O8P + H_H  (cytosol)
   Genes: (MAL13P1_118) or (MAL13P1_119) or (PF14_0672) or (PFL0475w)

73. inorganic_diphosphatase (PPA2), EC 3.6.1.1
   H2O_H2O + Inorganic triphosphate → H_H + Phosphate_HO4P + Diphosphate_HO7P2  (cytosol)
   Genes: (PF14_0541) or (PFC0710w)

74. bis(5'-nucleosyl)-tetraphosphatase_(asymmetrical) (GP4GH1), EC 3.6.1.17
   P1 P4 Bis 5 guanosyl tetraphosphate + H2O_H2O → GMP_C10H12N5O8P + GTP_C10H12N5O14P3 + 2 H_H  (cytosol)
   Genes: PFE1035c

75. bis(5'-nucleosyl)-tetraphosphatase_(asymmetrical) (UP4UH1), EC 3.6.1.17
   P1,P4-Bis(5'-uridyl) tetraphosphate + H2O_H2O → UMP_C9H11N2O9P + UTP_C9H11N2O15P3 + 2 H_H  (cytosol)
   Genes: PFE1035c

76. ribonucleoside-diphosphate_reductase (RNDR3), EC 1.17.4.1
   CDP_C9H12N3O11P2 + Reduced thioredoxin → dCDP_C9H12N3O10P2 + H2O_H2O + Oxidized thioredoxin  (cytosol)
   Genes: (PF10_0154) or (PF14_0053) or (PF14_0352)

77. ribonucleoside-diphosphate_reductase (RNDR4), EC 1.17.4.1
   Reduced thioredoxin + UDP_C9H11N2O12P2 → dUDP_C9H11N2O11P2 + H2O_H2O + Oxidized thioredoxin  (cytosol)
   Genes: (PF10_0154) or (PF14_0053) or (PF14_0352)